Reaction: a pyruvate kinase + phosphate = a phosphorylated pyruvate kinase + H2O
Not balanced or not checked.
Compounds:
- a pyruvate kinase (MNXM21425; metacycM:Pyruvate-Kinases)
- phosphate (MNXM9; chebi:43474), HO4P, charge -2, SMILES [H]OP(=O)([O-])[O-]
- a phosphorylated pyruvate kinase (MNXM80053; metacycM:pyruvatekinasephosphate)
- H2O (WATER; mnx:WATER), H2O, charge 0, SMILES [H]O[H]

The same reaction in each source database:
- MetaCyc: H2O + a phosphorylated pyruvate kinase => phosphate + a pyruvate kinase
- ModelSEED: H2O + pyruvatekinasephosphate = Phosphate + Pyruvate-Kinases

Names: pyruvate kinase phosphatase; PYRUVATE-KINASE-PHOSPHATASE-RXN.c; [ATP:pyruvate 2-O-phosphotransferase]-phosphate phosphohydrolase; [pyruvate kinase]-phosphatase
EC numbers: 3.1.3.49 ([pyruvate kinase]-phosphatase)
Source identifiers: MetaCyc PYRUVATE-KINASE-PHOSPHATASE-RXN, ModelSEED rxn20654
MetaNetX MNXR116173
